Reaction: H+ + NADPH + 3beta-Hydroxy-5beta-pregnane-20-one <-> NADP+ + 5beta-Pregnan-3beta,20alpha-diol (SABIO-RK)

Homo sapiens: 20alpha-hydroxysteroid dehydrogenase (EC 1.1.1.149), AKR1C1 (Q04828). Source: Human 3alpha-hydroxysteroid dehydrogenase isoforms (AKR1C1-AKR1C4) of the aldo-keto reductase superfamily: functional plasticity and tissue distribution reveals roles in the inactivation and formation of male and female sex hormones (PMID 10998348).
  3beta-Hydroxy-5beta-pregnane-20-one + H+ + NADPH => 5beta-Pregnan-3beta,20alpha-diol + NADP+; rate law Michaelis-Menten; recombinant; pH 7, 25 °C; Vmax 4.95e-07 ± 5.5e-08 mol s^-1 g^-1, kcat/Km(3beta-Hydroxy-5beta-pregnane-20-one) 1133 M^-1 s^-1, Km(3beta-Hydroxy-5beta-pregnane-20-one) 1.62e-05 ± 4.7e-06 M, concentration(NADPH) 0.0002 M, concentration(3beta-Hydroxy-5beta-pregnane-20-one) 2.5e-06 to 5e-05 M, kcat 0.01833 s^-1